microRNA: hsa-miR-548ax
Species: Homo sapiens
Database: DIANA-TarBase

Experimentally supported targets (70):
ABL2, ADCY6, ADNP2, AHR, AP1G2, ARIH1, ATF7, ATG2B, B2M, BAG4, BRWD3, CALCOCO2, CBX5, CCL22, CCND2, CD226, CD47, CDC42SE2, CLDN12, CMTM7, CSDE1, CSGALNACT2, DDX18, DERL2, DUSP7,
EPG5, EPS15L1, FANCC, FANCL, FASTKD4, FZD3, HEATR1, ISG20L2, KMT2E, LATS1, MATR3, MED13L, MTHFD2, MYL12B, N4BP2L2, NUMA1, PANK4, PEG10, PLAG1, PLAGL2, PPP4R1, PRPF8, RBL1, RFTN1, RHOC,
RIC1, RPRD2, SLC25A46, SLC46A3, ST6GALNAC4, STK38L, TNRC6A, TRAM1, TRIM59, UBFD1, USP37, WDR33, WDR74, WNK1, XXbac-BPG32J3.20, YME1L1, ZBTB25, ZC3H12C, ZCCHC2, ZNF850
